TINAGL1 (tubulointerstitial nephritis antigen-like 1)
Signalling relations curated in SPIKE. Organism: Homo sapiens.

- Interacts with: MDFI (Y2H) [PMID 16189514, 17145710]; MED31 (Y2H) [PMID 17145710]; UTP14A (IP) [PMID 16169070]; ZACN (Y2H) [PMID 12482659]; LMO4 (Y2H) [PMID 15231748]; SMAD9 (IP) [PMID 15231748, 16189514]